RHEA:72755: 3 ATP = 3',3',3'-c-tri-AMP + 3 diphosphate

Participants:
- 3 x ATP [ATP(4−)]: CHEBI:30616; formula C10H12N5O13P3, charge -4; SMILES Nc1ncnc2c1ncn2[C@@H]1O[C@H](COP(=O)([O-])OP(=O)([O-])OP(=O)([O-])[O-])[C@@H](O)[C@H]1O
- 3',3',3'-c-tri-AMP [cyclic A(3'-5')pA(3'-5')pA(3'-5')p(3−)]: CHEBI:192523; formula C30H33N15O18P3, charge -3; SMILES Nc1ncnc2c1ncn2[C@@H]1O[C@@H]2COP(=O)([O-])O[C@H]3[C@@H](O)[C@H](n4cnc5c(N)ncnc54)O[C@@H]3COP(=O)([O-])O[C@H]3[C@@H](O)[C@H](n4cnc5c(N)ncnc54)O[C@@H]3COP(=O)([O-])O[C@H]2[C@H]1O
- 3 x diphosphate [diphosphate(3−)]: CHEBI:33019; formula HO7P2, charge -3; SMILES O=P([O-])([O-])OP(=O)([O-])O
Reaction SMILES (left to right): NC1=NC=NC2=C1N=CN2[C@@H]1O[C@H](COP(=O)([O-])OP(=O)([O-])OP(=O)([O-])[O-])[C@@H](O)[C@H]1O.NC1=NC=NC2=C1N=CN2[C@@H]1O[C@H](COP(=O)([O-])OP(=O)([O-])OP(=O)([O-])[O-])[C@@H](O)[C@H]1O.NC1=NC=NC2=C1N=CN2[C@@H]1O[C@H](COP(=O)([O-])OP(=O)([O-])OP(=O)([O-])[O-])[C@@H](O)[C@H]1O>>NC1=NC=NC2=C1N=CN2[C@@H]1O[C@@H]2COP(=O)([O-])O[C@H]3[C@@H](O)[C@H](N4C=NC5=C4N=CN=C5N)O[C@@H]3COP(=O)([O-])O[C@H]3[C@@H](O)[C@H](N4C=NC5=C4N=CN=C5N)O[C@@H]3COP(=O)([O-])O[C@H]2[C@H]1O.O=P([O-])([O-])OP(=O)([O-])O.O=P([O-])([O-])OP(=O)([O-])O.O=P([O-])([O-])OP(=O)([O-])O
Status: approved, chemically balanced.

Enzymes curated in Swiss-Prot (2 proteins, 2 organisms):
- Escherichia coli (strain MS 115-1): cdnC, Cyclic AMP-AMP-AMP synthase (D7Y2H2; physiological direction left-to-right; experimental; PMID:31932165)
- Pseudomonas aeruginosa: cdnD, Cyclic AMP-AMP-AMP synthase (P0DTF7; physiological direction left-to-right; experimental; PMID:31932165)

Literature: PMID:31932165
